Follicle stimulating hormone and its receptors in reproduction and in stem cells and cancer stem cells
Overview of follicle stimulating hormone and its receptors in reproduction and in stem cells and cancer stem cells. Swati Haldar, et al. Int J Biol Sci. 2022;18(2):675-692. PMC8741861, F8

PI3K/mTOR signaling at FSHR in target cells. The PI3K/mTOR pathway plays an important role in FSH-induced actions, including proliferation, regulation of gene expression as well as protein translation. Solid lines represent facilitatory outcomes whereas, the dotted ones pertain to the inhibitory results. Adapted from Gloaguen et al. Under CC-BY License.

Text mining of the figure suggests these Homo sapiens genes: RHEB, PTEN, MTOR, FSHR, RPS6, FOXO1, GSK3B
Text mining of the figure suggests these Mus musculus genes: Rheb, Tsc2, Pten, Mtor, Fshr, Rps6, Foxo1, Gsk3b
